Pathway figure: Model for endosomal pH regulation of AB production
Paper: The Na+/H+ Exchanger NHE6 Modulates Endosomal pH to Control Processing of Amyloid Precursor Protein in a Cell Culture Model of Alzheimer Disease. Hari Prasad, et al. J Biol Chem. 2015 Feb 27;290(9):5311-5327. PMC4342450, F9

Caption: Model for endosomal pH regulation of Aβ production. APP can be consecutively cleaved by α- and γ-secretases (non-amyloidogenic pathway), mainly at the cell surface. Alternatively, APP is internalized by clathrin-mediated endocytosis to reach endosomes and the trans-Golgi network, where it undergoes amyloidogenic processing by β- and γ-secretases. Endosomal pH is precisely tuned by a balance of proton pumping (acidification) through the V-ATPase and proton leak (alkalization) via NHE6. NHE6 expression alkalinizes the endosomal lumen, blocks trafficking of APP from the endosome to TGN, and limits Aβ production.
